One subsystem of Koduru2022 - Lactobacillus salivarius ATCC 11741 (BioModels MODEL2210190008), a genome-scale metabolic model of Ligilactobacillus salivarius DSM 20555 = ATCC 11741: 8 reactions and 8 genes.

reaction | equation | compartment | EC | gene rule | PMID
alcohol dehydrogenase (Isobutanol) | Isobutyric acid + Nicotinamide adenine dinucleotide <=> H+ + Isobutyraldehyde + Nicotinamide adenine dinucleotide - reduced | cytoplasm | 1.1.1.1 | COBRAProtein2 [HMPREF0545_RS07000] or COBRAProtein12 [HMPREF0545_RS01500] | -
3-hydroxyisobutyrate dehydrogenase | 3-Hydroxy-2-methylpropanoate + Nicotinamide adenine dinucleotide => 2-Methyl-3-oxopropanoate + H+ + Nicotinamide adenine dinucleotide - reduced | cytoplasm | 1.1.1.31 | COBRAProtein270 [HMPREF0545_RS08800] | -
2 oxoisovalerate dehydrogenase acylating 4 methyl 2 oxopentaoate | 4-Methyl-2-oxopentanoate + Coenzyme A + Nicotinamide adenine dinucleotide => CO2 + Isovaleryl-CoA + Nicotinamide adenine dinucleotide - reduced | cytoplasm | 1.2.1.25 | COBRAProtein24 [HMPREF0545_RS06730] and COBRAProtein23 [HMPREF0545_RS06725] and COBRAProtein25 [HMPREF0545_RS06735] and COBRAProtein26 [HMPREF0545_RS06740] | - Closed in the default model.
2 oxoisovalerate dehydrogenase acylating 3 methyl 2 oxobutanoate | 3-Methyl-2-oxobutanoate + Coenzyme A + Nicotinamide adenine dinucleotide => CO2 + Isobutyryl-CoA + Nicotinamide adenine dinucleotide - reduced | cytoplasm | 1.2.1.25 | COBRAProtein24 [HMPREF0545_RS06730] and COBRAProtein23 [HMPREF0545_RS06725] and COBRAProtein25 [HMPREF0545_RS06735] and COBRAProtein26 [HMPREF0545_RS06740] | - Closed in the default model.
2 oxoisovalerate dehydrogenase acylating 3 methyl 2 oxopentanoate | (S)-3-Methyl-2-oxopentanoate + Coenzyme A + Nicotinamide adenine dinucleotide => 2-Methylbutanoyl-CoA + CO2 + Nicotinamide adenine dinucleotide - reduced | cytoplasm | 1.2.1.25 | COBRAProtein24 [HMPREF0545_RS06730] and COBRAProtein23 [HMPREF0545_RS06725] and COBRAProtein25 [HMPREF0545_RS06735] and COBRAProtein26 [HMPREF0545_RS06740] | - Closed in the default model.
3-hydroxyisobutyrate dehydrogenase | 3-Hydroxyisobutyrate + Nicotinamide adenine dinucleotide => H+ + (S)-Methylmalonate semialdehyde + Nicotinamide adenine dinucleotide - reduced | cytoplasm | 1.1.1.31 | COBRAProtein270 [HMPREF0545_RS08800] | -
4-aminobutyrate transaminase | 4-Aminobutanoate + 2-Oxoglutarate => L-Glutamate + Succinic semialdehyde | cytoplasm | 2.6.1.19 | COBRAProtein54 [HMPREF0545_RS04250] | -
4-methyl-2-oxopentanoate decarboxylase | 4-Methyl-2-oxopentanoate + H+ => 3-methylbutanal + CO2 | cytoplasm | 4.1.1.72 | - | -

Subsystem: Valine, leucine and isoleucine degradation